EC 2.5.1.119: beta-(isoxazolin-5-on-4-yl)-L-alanine synthase (BRENDA)
Reaction: O-acetyl-L-serine + isoxazolin-5-one = 3-(5-oxoisoxazolin-4-yl)-L-alanine + acetate
Class: Transferases > Transferring alkyl or aryl groups, other than methyl groups > Transferring alkyl or aryl groups, other than methyl groups (only sub-subclass identified to date)

Protein:
- Streptomyces platensis, Streptomyces platensis A-136 [Ikegami 1996]

Natural substrates and products:
- O3-acetyl-L-serine + isoxazolin-5-one -> 3-(5-oxoisoxazolin-4-yl)-L-alanine + acetate (the enzyme is involved in the formation of 3-(5-oxoisoxazolin-4-yl)-L-alanine is an antifungal antibiotic produced by the bacterium Streptomyces platensis); Streptomyces platensis, Streptomyces platensis A-136 [Ikegami 1996]

Substrates and products:
- O3-acetyl-L-serine + isoxazolin-5-one -> 3-(5-oxoisoxazolin-4-yl)-L-alanine + acetate; Streptomyces platensis, Streptomyces platensis A-136 [Ikegami 1996]

Function:
- physiological function (the enzyme is involved in the formation of 3-(5-oxoisoxazolin-4-yl)-L-alanine is an antifungal antibiotic produced by the bacterium Streptomyces platensis); Streptomyces platensis [Ikegami 1996]

References:
[Ikegami 1996] Ikegami, F.; Kamiya, M.; Kuo, Y.H.; Lambein, F.; Murakoshi, I. Enzymatic synthesis of two isoxazolylalanine isomers by cysteine synthases in Lathyrus species (1996), Biol. Pharm. Bull., 19, 1214-1215.